dTDP-α-D-olivose, dTDP-α-D-oliose and dTDP-α-D-mycarose biosynthesis

Source: MetaCyc pathway diagram

Processes:
1. dTTP + H+ + α-D-glucopyranose 1-phosphate <=> dTDP-α-D-glucose + diphosphate
   catalysed by: Gtt; JadQ; RmlA; OleS; glucose-1-phosphate thymidylyltransferase; GerD; RfbA; MegL; RfbA (needs or is activated by Mg2+) (inhibited by dTDP-β-L-rhamnose, diphosphate, dTDP-α-D-glucose, UDP-D-glucose); MtmD; DnmL; RffH; NovV
2. dTDP-α-D-glucose => dTDP-4-dehydro-6-deoxy-α-D-glucopyranose + H2O
   catalysed by: DnmM; dTDP-glucose-4,6-dehydratase; DesIV; RmlB; Gdh (needs or is activated by NAD+); RfbB (needs or is activated by NAD+) (inhibited by R'C(R)SH, TDP-6-deoxy-D-glucose); dTDP-glucose 4,6-dehydratase; OleE; Gdh (needs or is activated by NAD+) (inhibited by dTDP, dTTP); GerE; NovT; JadT; MegM; RffG; RavE; MtmE
3. dTDP-4-dehydro-6-deoxy-α-D-glucopyranose => H2O + dTDP-2,6-dideoxy-D-glycero-hex-2-enos-4-ulose + H+
   catalysed by: OleV; MtmV; EvaA; SACE_0717; MegT; JadO; SpnO
4. H+ + dTDP-2,6-dideoxy-D-glycero-hex-2-enos-4-ulose => dTDP-3,4-didehydro-2,6-dideoxy-α-D-glucose
5. dTDP-3,4-didehydro-2,6-dideoxy-α-D-glucose + H+ + NADPH => dTDP-4-dehydro-2,6-dideoxy-α-D-threo-hexopyranose + NADP+
   catalysed by: SpnN; OleW; JadP
6. SAM + dTDP-4-dehydro-2,6-dideoxy-α-D-threo-hexopyranose => SAH + dTDP-4-dehydro-3-C-methyl-2,6-dideoxy-α-D-glucose + H+
   catalysed by: MtmC
7. H+ + NADPH + dTDP-4-dehydro-3-C-methyl-2,6-dideoxy-α-D-glucose => NADP+ + dTDP-D-mycarose
   catalysed by: dTDP-D-mycarose 4-ketoreductase
8. H+ + dTDP-4-dehydro-2,6-dideoxy-α-D-threo-hexopyranose + NADPH => NADP+ + dTDP-β-D-oliose
   catalysed by: MtmU
9. NADPH + dTDP-4-dehydro-2,6-dideoxy-α-D-threo-hexopyranose + H+ => NADP+ + dTDP-α-D-olivose
   catalysed by: MtmC

Identifier: PWY-6973
